ARL5A (ADP-ribosylation factor-like 5A)
Signalling relations curated in SPIKE. Organism: Homo sapiens.

- Upstream: MYC activates (+) ARL5A by transcription regulation. MYC putative target genes [Zeller 2006, PMID 17093053]